TRNA modification in Shewanella sp. (strain MR-7)

Class: tRNA modification

Member: tRNA-cytidine(32) 2-sulfurtransferase, gene ttcA (Shewmr7_1959), UniProt Q0HVA7, EC 2.8.1.-
  cytidine(32) in tRNA + S-sulfanyl-L-cysteinyl-[cysteine desulfurase] + AH2 + ATP => 2-thiocytidine(32) in tRNA + L-cysteinyl-[cysteine desulfurase] + A + AMP + diphosphate + H(+) [RHEA:57048]
  Cofactors: Mg(2+), [4Fe-4S] cluster
  Location: Cytoplasm
  Evidence for the pathway: by sequence model
